L-arabinose degradation I (MetaCyc pathway; reactions matched in BKMS-react)

1. beta-L-arabinopyranose = L-ribulose
   enzyme: L-rhamnose isomerase (EC 5.3.1.14) [Escherichia coli K-12 rhaA; Bacillus subtilis subsp. subtilis str. 168 rhaA]; L-arabinose isomerase (EC 5.3.1.4) [Escherichia coli K-12 araA; Bacillus subtilis subsp. subtilis str. 168 araA]; xylose isomerase (EC 5.3.1.5) [Escherichia coli K-12 xylA; Arabidopsis thaliana XYLA; Bacillus subtilis subsp. subtilis str. 168 xylA]
   note: natural substrates
   ids: KEGG R01761; MetaCyc ARABISOM-RXN,RXN-22739; SABIO-RK 1860; BRENDA BR235,BS1049,BS379975
2. L-arabinofuranose = L-arabinopyranose
   enzyme: no enzyme assigned
   note: natural substrates
   ids: MetaCyc RXN-14809
3. ATP + L-ribulose = ADP + L-ribulose 5-phosphate
   enzyme: ribulokinase (EC 2.7.1.16) [Escherichia coli K-12 araB; Bacillus subtilis subsp. subtilis str. 168 araB]; xylulokinase (EC 2.7.1.17) [Homo sapiens XYLB; Mus musculus Xylb; Saccharomyces cerevisiae S288C XKS1; Escherichia coli K-12 xylB; Arabidopsis thaliana XK2; Bacillus subtilis subsp. subtilis str. 168 xylB]; D-ribulokinase (EC 2.7.1.47) [Homo sapiens FGGY; Mus musculus Fggy; Saccharomyces cerevisiae S288C YDR109C; Arabidopsis thaliana XK1]
   note: natural substrates
   ids: KEGG R02439; MetaCyc RXN0-5116; BRENDA BS357306
4. L-Ribulose 5-phosphate = D-xylulose 5-phosphate
   enzyme: L-ribulose-5-phosphate 4-epimerase (EC 5.1.3.4) [Escherichia coli K-12 araD, sgbE, ulaF; Bacillus subtilis subsp. subtilis str. 168 araD]
   note: natural substrates
   ids: KEGG R05850; MetaCyc RIBULPEPIM-RXN; SABIO-RK 67; BRENDA BR198
Gene names in square brackets are Swiss-Prot proteins with that EC number.